(S,S)-butanediol biosynthesis

Organisms with evidence: Corynebacterium glutamicum, Serratia marcescens, Klebsiella aerogenes
Source: MetaCyc

Reactions in order:
1. (S,S)-2,3-butanediol + NAD+ <=> (S)-acetoin + NADH + H+ (EC 1.1.1.76; SS-BUTANEDIOL-DEHYDROGENASE-RXN)
   enzyme: [(S)-acetoin forming]-(S,S)-2,3-butanediol dehydrogenase, gene not recorded (protein diacetyl reductase monomer)
   enzyme: [(S,S)-2,3-butanediol-forming]-(S)-acetoin reductase, gene not recorded (protein acetoin reductase subunit)
   enzyme: (S)-acetoin reductase [(S,S)-2,3-butanediol forming] [Corynebacterium glutamicum], encoded by butA (Q8NMA4); activated by Ca2+ (allosteric), Ba2+ (allosteric), Co2+ (allosteric), Mn2+ (allosteric); inhibited by Hg2+, Cu2+
   enzyme: (S,S)-butanediol dehydrogenase [Serratia marcescens], encoded by budC (AB868_02667)
   enzyme: [(S,S)-2,3-butanediol-forming]-(S)-acetoin reductase [Enterobacter aerogenes], encoded by budC

Genes (2): butA, budC

Identifier: PWY-6390
Synonyms: (S; S)-butanediol biosynthesis; (S; S)-butylene glycol fermentation; (S; S)-butanediol fermentation; (S)-acetoin degradation
Pathway class: Butanediol Biosynthesis
Expected taxonomic range: Bacteria
